Pathway figure: EGFRvIII represses the Erk pathway and preferentially activates the PI3K/Akt pathway
Paper: ANALYSIS OF SITE-SPECIFIC MUTATIONS ON EGFRVIII PHOSPHOTYROSINE SIGNALING NETWORK IDENTIFIES DETERMINANTS GOVERNING U87MG GLIOBLASTOMA CELL GROWTH. Paul H. Huang, et al. Mol Biosyst. ;6(7):1227-1237. PMC3291333, F7

Caption: EGFRvIII represses the Erk pathway and preferentially activates the PI3K/Akt pathway, thereby achieving optimal cell growth. Modulation of the Erk pathway through MEK inhibition (decreasing Erk activation) or MAPK-phosphatase (MKP) inhibition (increasing Erk activation) decreases cell viability, providing two potential methods for decreasing glioblastoma cell growth for those GBMs expressing EGFRvIII.
